Binding, extracellular matrix protein laminin
Key event 2109, AOP-Wiki

Level of organisation: Molecular

Part of:
- Binding to the extracellular protein laminin leading to decreased cognitive function (AOP 486, as molecular initiating event)